Pentalenolactone biosynthesis: steps and enzymes across species

Class: Antibiotic biosynthesis. Curated in 2 organisms.

Members:
- Pentalenene synthase (EC 4.2.3.7), 2 proteins: (2E,6E)-farnesyl diphosphate = pentalenene + diphosphate
- Pentalenolactone F synthase (EC 1.14.11.36), 2 proteins: pentalenolactone D + 2 2-oxoglutarate + 2 O2 = pentalenolactone F + 2 succinate + 2 CO2 + H2O
- Pentalenolactone D synthase (EC 1.14.13.170), 2 proteins: 1-deoxy-11-oxopentalenate + NADPH + O2 + H(+) = pentalenolactone D + NADP(+) + H2O
- 1-deoxy-11-beta-hydroxypentalenate dehydrogenase (EC 1.1.1.340), 2 proteins: 1-deoxy-11beta-hydroxypentalenate + NAD(+) = 1-deoxy-11-oxopentalenate + NADH + H(+)
- 1-deoxypentalenic acid 11-beta-hydroxylase (EC 1.14.11.35), 2 proteins: 1-deoxypentalenate + 2-oxoglutarate + O2 = 1-deoxy-11beta-hydroxypentalenate + succinate + CO2
- Pentalenolactone synthase (EC 1.14.19.8), 2 proteins: pentalenolactone F + 2 reduced [2Fe-2S]-[ferredoxin] + O2 + 2 H(+) = pentalenolactone + 2 oxidized [2Fe-2S]-[ferredoxin] + 2 H2O
